Reaction: ATP + L-Glutamate + 10-Formyltetrahydrofolyl L-glutamate <-> ADP + Phosphate + 10-Formyltetrahydrofolylpolyglutamate (SABIO-RK)

Escherichia coli: tetrahydrofolate synthase (EC 6.3.2.17), folC (P08192). Source: Folylpoly-gamma-glutamate synthetase-dihydrofolate synthetase. Cloning and high expression of the Escherichia coli folC gene and purification and properties of the gene product (PMID 2985605).
  ATP + 10-Formyltetrahydrofolyl L-glutamate + L-Glutamate => ADP + 10-Formyltetrahydrofolylpolyglutamate + Phosphate; recombinant; 37 °C; concentration(ATP) 0.005 M, Km(10-Formyltetrahydrofolyl L-glutamate) 1.41e-05 ± 2.6e-06 M, concentration(unknown compound) 4.1e-05 mg/ml, concentration(L-Glutamate) 0.002 M
  10-Formyltetrahydrofolyl L-glutamate + ATP + L-Glutamate => 10-Formyltetrahydrofolylpolyglutamate + ADP + Phosphate; recombinant; 37 °C; Km(ATP) 6.65e-05 ± 9.5e-06 M, concentration(unknown compound) 4.1e-05 mg/ml, concentration(10-Formyltetrahydrofolyl L-glutamate) 0.00015 M, concentration(L-Glutamate) 0.002 M
  L-Glutamate + 10-Formyltetrahydrofolyl L-glutamate + ATP => ADP + 10-Formyltetrahydrofolylpolyglutamate + Phosphate; recombinant; 37 °C; concentration(10-Formyltetrahydrofolyl L-glutamate) 0.00015 M, Km(L-Glutamate) 0.000333 ± 8e-05 M, concentration(unknown compound) 4.1e-05 mg/ml, concentration(ATP) 0.005 M